MNXR149189: RXN-10922.c

Reaction: 2-iminio-3-(indol-3-yl)propanoate (MNXM726420) + H2O2 (MNXM732620) = O2 (MNXM735438) + L-tryptophan (MNXM741553)
Mass and charge balanced.
Compounds:
- 2-iminio-3-(indol-3-yl)propanoate (MNXM726420; chebi:59193), C11H10N2O2, charge 0, SMILES [NH2+]=C(CC1=CNC2=C1C=CC=C2)C(=O)[O-]
- H2O2 (MNXM732620; chebi:16240), H2O2, charge 0, SMILES [H]OO[H]
- O2 (MNXM735438; chebi:15379), O2, charge 0, SMILES O=O
- L-tryptophan (MNXM741553; chebi:57912), C11H12N2O2, charge 0, SMILES [NH3+][C@@H](CC1=CNC2=C1C=CC=C2)C(=O)[O-]
EC numbers: 1.4.3.-; 1.4.3.23 (7-chloro-L-tryptophan oxidase)

The same reaction in each source database:
- KEGG R11119: L-Tryptophan + Oxygen <=> IPA imine + Hydrogen peroxide
- MetaCyc RXN-10922: L-tryptophan + dioxygen => H+ + 2-imino-3-(indol-3-yl)propanoate + hydrogen peroxide
- Rhea 49024: L-tryptophan + O2 = 2-iminio-3-(indol-3-yl)propanoate + H2O2
- ModelSEED rxn21218 (RXN-10922.c): O2 + L-Tryptophan = H2O2 + 2-imino-3-(indol-3-yl)propanoate
